Organism: Homo sapiens

Regulation collected from pathway and interaction resources:
- IKBKG (NF-kappa-B essential modulator) activates [this gene product] [ACSN, BioGRID, Cui2007, DIP, HINT, HPRD, InnateDB, IntAct, KEGG, KEGG-MEDICUS, Macrophage, NetPath, REACH, SPIKE, TCRcuration, Wang; PMID 11877453, 17244613, 21703539, 14743216, 19666608, 20368414, 10968790, 10980203, 12486103, 12612076, 15184390, 15749833, 16126728, 16319058, 16497931, 16583354, 16938294, 17000764, 17363973, 17568778, 17702576, 18266467, 20098747, 20434986, 21903422, 22547678, 23986494, 24618592, 25355947, 26496610, 30561431, 32707033, 33961781, 35271311, 9751060, 12459277, 24369075, 10837071, 11865184, 15214841, 15218526, 15836773, 16285893, 16970925, 17072322, 17561400, 11864612, 12709429, 21640763, 18755269, 17145710, 11340079, 12133805, 12799363, 15084594, 15199157, 15485931, 16818229, 17363905, 17485448, 17693255, 18716620, 20138012, 20300203, 20531300, 21217011, 22435554, 23109003, 23180781, 23430059, 26192618, 28462531]
- NFKBIA (NF-kappa-B inhibitor alpha) acts on [this gene product] [BioGRID, CancerCellMap, HINT, HPRD, InnateDB, IntAct, KEGG, NetPath, REACH, SPIKE; PMID 16219905, 16493072, 17053167, 17379600, 18074035, 18501560, 9252186, 9244310, 10066434, 10074115, 10085062, 10094049, 10469655, 10527519, 10733566, 11042193, 11080499, 11095741, 11113112, 11313968, 11527961, 11809792, 11940602, 12054687, 12138192, 12190313, 12411322, 12486103, 12624112, 12637324, 12730857, 14743216, 15310755, 15389589, 15590691, 15670770, 15856023, 15922746, 16286467, 16319058, 16354686, 17363905, 17384642, 18003900, 18519641, 18922877, 19959994, 20133937, 20434986, 20449947, 20932476, 21765415, 23602409, 24270572, 29958295, 33961781, 35918322, 9346485, 9520446, 9689078, 9721103, 9751059, 9891086, 9914500, 12626540, 16023083, 16737960, 14636585, 28621313, 17145710]
- IKBKB (Inhibitor of nuclear factor kappa-B kinase subunit beta) activates [this gene product] [BioGRID, Cui2007, HINT, HPRD, InnateDB, IntAct, Lit-BM-17, Macrophage, NetPath, SPIKE, Wang; PMID 9346241, 10968790, 11585904, 11971985, 12351658, 12486103, 14743216, 16129692, 16286467, 16319058, 20434986, 21784860, 21903422, 25852190, 32707033, 33961781, 35271311, 9346484, 9346485, 9721103, 9751060, 9891086, 9914500, 15456791, 18949366, 25241761, 28514442, 10733566, 11057907, 11864612, 12210728, 12244103, 17693255, 20932476, 21575199, 25748427, 15214841, 15218526, 16285893, 16970925, 17072322, 17561400, 12547194, 12709429, 14636585, 21640763, 21724995, 16713569]
- MAP3K14 (Mitogen-activated protein kinase kinase kinase 14) activates [this gene product] [CancerCellMap, Cui2007, HINT, HPRD, InnateDB, IntAct, KEGG, KEGG-MEDICUS, Kinexus, Lit-BM-17, Macrophage, NCI-PID, NetPath, PhosphoPoint, PhosphoSite, REACH, RLIMS-P, Reactome, SIGNOR, SPIKE, Sparser, Wang, dbPTM, iPTMnet; PMID 14743216, 9244310, 9520446, 10072079, 10094049, 10713178, 11278268, 15208311, 15994789, 16286467, 16498412, 30833792, 32707033, 33961781, 25241761, 17150968, 18515365, 9819420, 10887201, 15084608, 17563756, 20348096, 11520989, 15140882, 16223731, 9020361, 9346485, 9742107, 10209157, 10229185, 11239468, 12556537, 16691505, 17967430, 20685151, 23915189, 26948423, 33187137, 33375283, 20651737, 17145710]
- MAP3K7 (Mitogen-activated protein kinase kinase kinase 7) activates [this gene product] [ACSN, BioGRID, HINT, HPRD, InnateDB, IntAct, KEGG, Lit-BM-17, Macrophage, NetPath, REACH, SPIKE, Wang; PMID 11274345, 14960582, 18855897, 20194509, 10187861, 10094049, 33895773, 18949366, 25241761, 16893890, 20200282, 9742107, 15836773, 12547194, 24911653, 33466553, 17145710, 2547194]
- AKT1 (RAC-alpha serine/threonine-protein kinase) activates [this gene product] [BioGRID, CancerCellMap, Cui2007, ELM, HPRD, HPRD-phos, InnateDB, Kinexus, Lit-BM-17, NCI-PID, NetPath, NetworKIN, PhosphoPoint, PhosphoSite, Reactome, SIGNOR, SPIKE, Wang, dbPTM, iPTMnet, phosphoELM; PMID 10485711, 11278366, 15710601, 15800029, 10485710, 12048203, 17570479, 18515365, 25241761, 17660512, 19609947, 19442713, 19088076]
- TRAF2 (TNF receptor-associated factor 2) activates [this gene product] [HINT, HPRD, InnateDB, Lit-BM-17, Macrophage, NetPath, SPIKE, Wang; PMID 10795740, 11359906, 19150425, 23007157, 24323043, 20449947, 25241761, 9244310, 15725726, 12547194, 16713569]
- MAP3K3 (Mitogen-activated protein kinase kinase kinase 3) activates [this gene product] [Lit-BM-17, NCI-PID, NetPath, SPIKE, Wang; PMID 14743216, 25241761, 14636585, 15218148, 16267042, 9346241, 9819420, 10085062, 17145710]
- NFKB1 (Nuclear factor NF-kappa-B p105 subunit) activates [this gene product] [CancerCellMap, Cui2007, HINT, HPRD, InnateDB, IntAct, NetPath, SPIKE, Wang; PMID 10469655, 12482991, 14743216, 11297557, 11976329, 35271311, 16713569]
- RIPK2 (Receptor-interacting serine/threonine-protein kinase 2) activates [this gene product] [Macrophage, Wang; PMID 10329646, 10880512, 11087742, 11463746, 15620648, 17947236, 17965022]
- ERC1 (ELKS/Rab6-interacting/CAST family member 1) activates [this gene product] [Macrophage, SIGNOR, Wang; PMID 15218526, 15371334, 16497931, 16970925, 17072322, 15218148]
- MAP3K1 (Mitogen-activated protein kinase kinase kinase 1) activates [this gene product] [Cui2007, HINT, InnateDB, KEGG, Macrophage, SPIKE, Wang; PMID 10713178, 16286467, 9689078, 9819420, 18182252, 9008162]
- TAB2 (TGF-beta-activated kinase 1 and MAP3K7-binding protein 2) activates [this gene product] [ACSN, NetPath, Wang; PMID 11274345, 14960582, 18855897, 20194509, 15836773]
- TNFRSF1A (Tumor necrosis factor receptor superfamily member 1A) activates [this gene product] [HINT, HPRD, InnateDB, NetPath, Wang; PMID 10755617, 10795740, 21724995, 23815148, 24323043]
- TAB1 (TGF-beta-activated kinase 1 and MAP3K7-binding protein 1) activates [this gene product] [ACSN, Wang; PMID 11274345, 14960582, 18855897, 20194509]
- AKT2 (RAC-beta serine/threonine-protein kinase) activates [this gene product] [CancerCellMap, HPRD, HPRD-phos, InnateDB, PhosphoPoint, PhosphoSite, Reactome, SIGNOR, SPIKE, Wang, iPTMnet, phosphoELM; PMID 12048203, 10485710, 19609947]
- ATM (Serine-protein kinase ATM) acts on [this gene product] [BioGRID, Macrophage, PhosphoSite, REACH, Sparser, iPTMnet; PMID 17700524, 16497931, 23343355]
- BCL10 (B-cell lymphoma/leukemia 10) activates [this gene product] [HINT, HPRD, Wang; PMID 11113112, 14695475, 22547678]
- DKFZp686J04131 acts on [this gene product] [TCRcuration; PMID 23109003, 9244310, 9346485]
- NOTCH1 (Neurogenic locus notch homolog protein 1) activates [this gene product] [InnateDB; PMID 18560356, 23180781, 23331499]
- PRKCQ (Protein kinase C theta type) activates [this gene product] [HPRD, HPRD-phos, InnateDB, KEGG, PhosphoPoint, PhosphoSite, SPIKE, Wang, iPTMnet; PMID 17363905, 15802604, 11120819]
- EIF2AK2 (Interferon-induced, double-stranded RNA-activated protein kinase) activates [this gene product] [BioGRID, HINT, HPRD, InnateDB, MPPI, PhosphoPoint, Wang; PMID 10723127, 10648614]
- MAP3K2 (Mitogen-activated protein kinase kinase kinase 2) activates [this gene product] [NetPath, SPIKE, Wang; PMID 14636585, 10085062]
- MAP3K8 (Mitogen-activated protein kinase kinase kinase 8) activates [this gene product] [HPRD, InnateDB, KEGG, Sparser, Wang; PMID 10072079, 32958760]
- PPP2CA (Serine/threonine-protein phosphatase 2A catalytic subunit alpha isoform) acts on [this gene product] [BioGRID, DEPOD; PMID 16126728, 9252186]
- PRKCI (Protein kinase C iota type) activates [this gene product] [HINT, HPRD, PhosphoPoint, Wang; PMID 10022904, 10848576]
- RIPK1 (Receptor-interacting serine/threonine-protein kinase 1) activates [this gene product] [InnateDB, KEGG, Wang; PMID 18949366, 24323043]
- SRC (Proto-oncogene tyrosine-protein kinase Src) activates [this gene product] [CancerCellMap, HPRD, NetPath, SPIKE, Wang; PMID 12707358, 17145710]
- TBK1 (Serine/threonine-protein kinase TBK1) activates [this gene product] [InnateDB, SPIKE; PMID 21138416, 10783893]
- TNF (Tumor necrosis factor) activates [this gene product] [InnateDB, REACH, Wang; PMID 19287455, 21887257]
- AKT3 (RAC-gamma serine/threonine-protein kinase) activates [this gene product] [KEGG, Reactome, SIGNOR, Wang, iPTMnet; PMID 19609947]
- CASP8 (Caspase-8) activates [this gene product] [HPRD, InnateDB, Wang; PMID 11002417]
- CUL1+RBX1+SKP1 complex inhibits [this gene product] [SIGNOR; PMID 10321728]
- FBXW11 (F-box/WD repeat-containing protein 11) inhibits [this gene product] [SIGNOR; PMID 10321728]
- IRAK1 (Interleukin-1 receptor-associated kinase 1) activates [this gene product] [InnateDB, Wang; PMID 18180283]
- MAP3K11 (Mitogen-activated protein kinase kinase kinase 11) inhibits [this gene product] [HPRD, InnateDB, Wang; PMID 10713178]
- MAP3K21 (Mitogen-activated protein kinase kinase kinase 21) inhibits [this gene product] [SIGNOR; PMID 26859459]
- MAP4K4 (Mitogen-activated protein kinase kinase kinase kinase 4) activates [this gene product] [KEGG, SPIKE, Wang; PMID 9520446]
- NR2C2 (Nuclear receptor subfamily 2 group C member 2) activates [this gene product] [HPRD, KEGG; PMID 12547194]
- PEBP1 (Phosphatidylethanolamine-binding protein 1) inhibits [this gene product] [CancerCellMap, HPRD, SPIKE, Wang; PMID 11585904]
- PPP2CB (Serine/threonine-protein phosphatase 2A catalytic subunit beta isoform) acts on [this gene product] [DEPOD; PMID 9252186]
- PRKCB (Protein kinase C beta type) activates [this gene product] [HPRD, PhosphoPoint, SPIKE, Wang; PMID 12070292]
- PRKDC (DNA-dependent protein kinase catalytic subunit) acts on [this gene product] [HPRD, PhosphoPoint; PMID 9632806]
- SGK1 (Serine/threonine-protein kinase Sgk1) activates [this gene product] [REACH, SIGNOR, Sparser, dbPTM, iPTMnet; PMID 19088076]
- TRAF6 (TNF receptor-associated factor 6) activates [this gene product] [BioGRID, Cui2007, NetPath, SPIKE, Wang; PMID 15836773]
- Signalling regulators without a cited paper, each activates [this gene product]: AGFG1, DCAF1, PDPK2P, PRKD3, RPAIN [KEGG]; CARD11, FADD, FAS, FASLG, FLNA, GPR151, HMGB1, HTT, IL1A, IL1R1, IRAK2, IRAK4, LY96, MALT1, MAP3K4, MAP3K5, MAP3K6, MAPK3, MYD88, NGF, NGFR, PRKCA, PRKCE, PRKCZ, RPS6KA1, SQSTM1, TAB3, TIFA, TIRAP, TLR1, TLR2, TLR4, TLR6, TNFRSF10A, TNFRSF10B, TNFSF10, TP63, TRADD, TXLNG [Wang]; EIF2B1 [Cui2007, Wang]; PDK1 [HPRD, KEGG, PhosphoSite, Wang, phosphoELM]; PDPK1 [KEGG, Wang]
- Signalling regulators without a cited paper, each inhibits [this gene product]: ELANE, FAF1, NTRK1 [Wang]
- TP53 (Cellular tumor antigen p53) represses transcription of [this gene product] [ExTRI, NTNU.Curated, RegNetwork, TRED, TRRUST, DoRothEA confidence A; PMID 11557753, 15469934, 17434128]
- ETS1 (Protein C-ets-1) induces transcription of [this gene product] [DoRothEA-A, ExTRI, HTRI, HTRIdb, JASPAR, NTNU.Curated, PAZAR, RegNetwork, TFactS, TRED, TRRUST, DoRothEA confidence A; PMID 15469934]
- RUNX3 (Runt-related transcription factor 3) represses transcription of [this gene product] [SIGNOR; PMID 17956589]
- hsa-miR-223-3p targets the mRNA of [this gene product] [miRTarBase; PMID 20711193, 33688203]
- hsa-miR-15a-5p targets the mRNA of [this gene product] [miRTarBase; PMID 20711193]
- hsa-miR-16 targets the mRNA of [this gene product] [miRTarBase; PMID 20711193]
- hsa-miR-195-5p targets the mRNA of [this gene product] [miRTarBase; PMID 23487264]
- hsa-miR-23b-3p targets the mRNA of [this gene product] [miRTarBase; PMID 22660635]
- Phosphorylation at Thr23 by AKT1 [HPRD, KEA, NCI-PID, PhosphoSite, Reactome, SIGNOR, dbPTM, phosphoELM; PMID 10485710, 12048203, 17570479, 18515365, 19609947, 19088076]; AKT2 [HPRD, KEA, PhosphoSite, Reactome, SIGNOR, phosphoELM; PMID 12048203, 10485710, 19609947]; SGK1 [REACH, SIGNOR; PMID 19088076]; AKT3 [Reactome, SIGNOR; PMID 19609947]; PDK1 [HPRD, PhosphoSite, phosphoELM]
- Phosphorylation at Ser176 by MAP3K14 [HPRD, KEA, NCI-PID, PhosphoSite, REACH, RLIMS-P, Reactome, SIGNOR, Sparser, dbPTM; PMID 16286467, 18515365, 9520446, 9819420, 10209157, 10229185, 11239468, 12556537, 16691505, 17967430, 20685151, 23915189, 26948423, 33187137, 33375283]; PRKCQ [HPRD, KEA, PhosphoSite; PMID 17363905]
- Phosphorylation at Ser180 by MAP3K14 [HPRD, KEA, NCI-PID, PhosphoSite, REACH, Reactome, SIGNOR, Sparser; PMID 16286467, 9819420, 11239468, 12556537, 16691505, 26948423, 33187137, 9520446]; SGK1 [REACH, Sparser, dbPTM; PMID 19088076]; PRKCQ [HPRD, KEA, PhosphoSite; PMID 17363905]
- Phosphorylation at Ser473 by ATM [PhosphoSite, REACH, Sparser; PMID 17700524, 23343355]
- Binding partners, no direction known: ARRB2 [HINT, InnateDB, Lit-BM-17; PMID 15173580, 17620599, 25241761]; CHEK1 [HPRD, SPIKE; PMID 17962807]; [this gene product] [CancerCellMap, HINT, HPRD, InnateDB, IntAct, NetPath; PMID 11864612, 9520446, 11585904, 21399639, 21765415, 27851956, 9721103, 14743216, 10094049, 11136824, 12547194, 12709429, 12789342, 15836773, 17244613, 21640763, 21724995, 9346241]; CUEDC2 [InnateDB, Lit-BM-17; PMID 18362886]; CUL1 [BioGRID, HPRD; PMID 17914462]; FANCA [HINT, InnateDB, Lit-BM-17; PMID 12210728, 14499622]; HSPB1 [HINT, InnateDB; PMID 16840786, 19331697]; MAVS [HINT, InnateDB, Macrophage, SPIKE; PMID 16177806, 18550535, 16153868, 17468758, 17145710]; PPM1B [InnateDB, Lit-BM-17; PMID 14585847, 25241761]; TRAF1 [NetPath, Wang; PMID 12709429]

Intercellular roles and location: intracellular, receptor
SIGNOR pathways: NF-KB Non Canonical
NetPath pathways: Advanced glycation end-products (AGE/RAGE); B cell receptor (BCR); Gastrin; Ghrelin; Interleukin-1 (IL-1); Interleukin-11 (IL-11); Interleukin-2 (IL-2); Interleukin-4 (IL-4); Leptin; Notch; Receptor activator of nuclear factor kappa-B ligand (RANKL); T Cell Receptor (TCR); TNF-related weak inducer of apoptosis (TWEAK); Transforming growth factor beta (TGF-beta) receptor; Tumor necrosis factor (TNF) alpha
SignaLink pathways: B-cell receptor; Innate immune pathways; Notch; T-cell receptor; TGF; Toll-like receptor

Target: CHUK
Identifier: O15111
Protein name: Inhibitor of nuclear factor kappa-B kinase subunit alpha